spermidine hydroxycinnamic acid conjugates biosynthesis (MetaCyc pathway; reactions matched in BKMS-react)

- no enzyme assigned;  (EC 2.3.1.M34): 3 p-Coumaroyl-CoA + Spermidine <=> N1,N5,N10-Tricoumaroyl spermidine + 3 CoA
   note: multi-step reaction; natural substrates, multi-step reaction
   ids: KEGG R08983; MetaCyc RXN-11257
-  (EC 2.3.1.M34): (E)-caffeoyl-CoA + spermidine = coenzyme A + tricaffeoyl spermidine + H+
   note: natural substrates
   ids: MetaCyc RXN-11258
-  (EC 2.3.1.M34): feruloyl-CoA + spermidine = coenzyme A + triferuloyl spermidine + H+
   note: natural substrates
   ids: MetaCyc RXN-11259
-  (EC 1.14.14): tricoumaroyl spermidine + reduced [NADPH-hemoprotein reductase] + dioxygen = tricaffeoyl spermidine + oxidized [NADPH-hemoprotein reductase] + H2O
   note: natural substrates, generic, protein
   ids: MetaCyc RXN-11260
-  (EC 1.14.14): triferuloyl spermidine + dioxygen + reduced [NADPH-hemoprotein reductase] = trihydroxyferuloyl spermidine + H2O + oxidized [NADPH-hemoprotein reductase]
   note: natural substrates, generic, protein
   ids: MetaCyc RXN-11262
-  (EC 2.1.1): S-adenosyl-L-methionine + tricaffeoyl spermidine = H+ + triferuloyl spermidine + S-adenosyl-L-homocysteine
   note: natural substrates
   ids: MetaCyc RXN-11261
-  (EC 2.1.1): S-adenosyl-L-methionine + trihydroxyferuloyl spermidine = H+ + dihydroxyferuloyl-sinapoyl spermidine + S-adenosyl-L-homocysteine
   note: natural substrates
   ids: MetaCyc RXN-11263
Gene names in square brackets are Swiss-Prot proteins with that EC number.